Reaction: Cycloartenol + S-Adenosyl-L-methionine <=> 24-Methylidenecycloartanol + S-Adenosyl-L-homocysteine
KEGG reaction R07481

## Equation
Cycloartenol + S-Adenosyl-L-methionine <=> 24-Methylidenecycloartanol + S-Adenosyl-L-homocysteine

## Compounds
* S-Adenosyl-L-methionine (C00019, C15H22N6O5S)
* S-Adenosyl-L-homocysteine (C00021, C14H20N6O5S)
* Cycloartenol (C01902, C30H50O)
* 24-Methylidenecycloartanol (C08830, C31H52O)

## Substrate-product pairs
* S-Adenosyl-L-methionine / S-Adenosyl-L-homocysteine (RC00003)
* Cycloartenol / 24-Methylidenecycloartanol (RC01154)

## Pathways
* Steroid biosynthesis (map00100)
* Metabolic pathways (map01100)
* Biosynthesis of secondary metabolites (map01110)

## Modules
* Phytosterol biosynthesis, squalene 2,3-epoxide => campesterol/sitosterol (M00917)

## Enzymes
* sterol 24-C-methyltransferase (EC 2.1.1.41)

## Orthologs
* sterol 24-C-methyltransferase (SMT1, ERG6, K00559): budding yeast ERG6; Arabidopsis SMT1

## Cross-references
* RHEA: 59015
